MNXR183130: GDP-D-mannose:D-Man-alpha-(1->3)-D-Man-beta-(1->4)-D-GlcNAc-beta-(1->4)-D-GlcNAc-diphosphodolichol alpha-6-mannosyltransferase

Reaction: alpha-D-Man-(1->3)-[alpha-D-Man-(1->6)]-beta-D-Man-(1->4)-beta-D-GlcNAc-(1->4)-2-alpha-D-GlcNAc(PP-Dol) + GDP + H(+) = alpha-D-Man-(1->6)-beta-D-Man-(1->4)-beta-D-GlcNAc-(1->4)-D-GlcNAc(PP-Dol) + GDP-alpha-D-mannose
Mass and charge balanced.
Compounds:
- alpha-D-Man-(1->3)-[alpha-D-Man-(1->6)]-beta-D-Man-(1->4)-beta-D-GlcNAc-(1->4)-2-alpha-D-GlcNAc(PP-Dol) (MNXM1068; chebi:53742), C59H102N2O32P2, charge 0, SMILES CC(=O)N[C@H]1[C@H](O[C@H]2[C@H](O)[C@@H](NC(C)=O)[C@@H](OP(=O)(O)OP(=O)(O)OCCC(C)CC/C=C(\C)CC/C=C(\C)CC/C=C(\C)CCC=C(C)C)O[C@@H]2CO)O[C@H](CO)[C@@H](O[C@@H]2O[C@H](CO[C@H]3O[C@H](CO)[C@@H](O)[C@H](O)[C@@H]3O)[C@@H](O)[C@H](O[C@H]3O[C@H](CO)[C@@H](O)[C@H](O)[C@@H]3O)[C@@H]2O)[C@@H]1O
- GDP (MNXM1103285; chebi:58189), C10H12N5O11P2, charge -3, SMILES NC1=NC2=C(N=CN2[C@@H]2O[C@H](COP(=O)([O-])OP(=O)([O-])[O-])[C@@H](O)[C@H]2O)C(=O)N1
- H(+) (MNXM1; mnx:PROTON), H, charge 1, SMILES [H+]
- alpha-D-Man-(1->6)-beta-D-Man-(1->4)-beta-D-GlcNAc-(1->4)-D-GlcNAc(PP-Dol) (MNXM1069; chebi:59085), C53H92N2O27P2, charge 0, SMILES CC(=O)N[C@H]1[C@H](O[C@H]2[C@H](O)[C@@H](NC(C)=O)C(OP(=O)(O)OP(=O)(O)OCCC(C)CC/C=C(\C)CC/C=C(\C)CC/C=C(\C)CCC=C(C)C)O[C@@H]2CO)O[C@H](CO)[C@@H](O[C@@H]2O[C@H](CO[C@H]3O[C@H](CO)[C@@H](O)[C@H](O)[C@@H]3O)[C@@H](O)[C@H](O)[C@@H]2O)[C@@H]1O
- GDP-alpha-D-mannose (MNXM1104188; chebi:57527), C16H23N5O16P2, charge -2, SMILES NC1=NC2=C(N=CN2[C@@H]2O[C@H](COP(=O)([O-])OP(=O)([O-])O[C@H]3O[C@H](CO)[C@@H](O)[C@H](O)[C@@H]3O)[C@@H](O)[C@H]2O)C(=O)N1

The same reaction in each source database:
- ModelSEED rxn39666 (GDP-D-mannose:D-Man-alpha-(1->3)-D-Man-beta-(1->4)-D-GlcNAc-beta-(1->4)-D-GlcNAc-diphosphodolichol alpha-6-mannosyltransferase): GDP-mannose + (GlcNAc)2(Man)2(PP-Dol)1 = GDP + (GlcNAc)2(Man)3(PP-Dol)1
